Pathway: chorismate biosynthesis
Organism: Francisella tularensis subsp. holarctica (strain LVS)

Class: Metabolic intermediate biosynthesis

Sub-pathway: chorismate from D-erythrose 4-phosphate and phosphoenolpyruvate
Step 2 of 7: 3-dehydroquinate synthase, gene aroB (FTL_0802), UniProt Q2A418, EC 4.2.3.4
  7-phospho-2-dehydro-3-deoxy-D-arabino-heptonate = 3-dehydroquinate + phosphate [RHEA:21968]
  Cofactors: Co(2+), Zn(2+), NAD(+)
  Location: Cytoplasm
  Function: Catalyzes the conversion of 3-deoxy-D-arabino-heptulosonate 7-phosphate (DAHP) to dehydroquinate (DHQ).
  Evidence for the pathway: by sequence model
Step 3 of 7: 3-dehydroquinate dehydratase, gene aroQ (FTL_1593), UniProt Q2A220, EC 4.2.1.10
  3-dehydroquinate = 3-dehydroshikimate + H2O [RHEA:21096]
  Evidence for the pathway: by sequence model
Step 5 of 7: Shikimate kinase, gene aroK (FTL_0801), UniProt Q2A419, EC 2.7.1.71
  shikimate + ATP = 3-phosphoshikimate + ADP + H(+) [RHEA:13121]
  Cofactors: Mg(2+)
  Location: Cytoplasm
  Function: Catalyzes the specific phosphorylation of the 3-hydroxyl group of shikimic acid using ATP as a cosubstrate.
  Evidence for the pathway: by sequence model
Step 7 of 7: Chorismate synthase, gene aroC (FTL_0377), UniProt Q2A549, EC 4.2.3.5
  5-O-(1-carboxyvinyl)-3-phosphoshikimate = chorismate + phosphate [RHEA:21020]
  Cofactors: FMNH2
  Evidence for the pathway: by sequence model
